Pathway figure: Changes on the protein (blue arrows) and transcriptomic level (red arrows) affecting the cellular mechanism related to the ferroptotic pathway
Paper: Ferroptosis inhibition protects against α-synuclein-related neuronal cell death. Naďa Majerníková, et al. Cell Death Dis. 2026 Dec;17(1). PMC12827279, F8
Text mining of the figure suggests these Homo sapiens genes: SLC3A2, HMOX1, STEAP3, NCOA4, CHMP5, MAP1LC3B, VDAC2, GPX4, TAX1BP1, ACSL4, ACSL5, DPP4, LOX
Text mining of the figure suggests these Mus musculus genes: Slc3a2, Hmox1, Steap3, Ncoa4, Chmp5, Map1lc3b, Vdac2, xn, Gpx4, Tax1bp1, Acsl4, Acsl5, Dpp4, Lox

Caption: Iron metabolism (left), cysteine and glutathione metabolism (top right), and polyunsaturated fatty acid metabolism (bottom right). ACSL4; Long-chain-fatty acid—CoA ligase 4, ACSL5; acyl-CoA synthetase long chain family member 5, AKR1C1; aldo-keto reductase family 1 member C1, AKR1C3; aldo-keto reductase family 1 member C3, CHMP5; charged multivesicular body protein 5, Cu; Copper, CYCS; cytochrome c, DHODH; dihydroorotate dehydrogenase, mitochondrial enzyme, DPP4; dipeptidyl peptidase 4, Fe2+; ferrous iron, Fe3+; Ferric iron, Fpn; Ferroportin, GPX4; glutathione peroxidase 4, GSH; glutathione (reduced glutathione form), GS-SG; glutathione disulfide (oxidized glutathione form), HMOX1; heme oxygenase 1, LOX; lipoxygenase, MAP1LC3; microtubule-associated protein 1 light chain 3, NCOA4; nuclear receptor co-activator 4, NOX; NADPH oxidase 4, PL-PUFA(PE)-OH; non-toxic polyunsaturated fatty-acids, PL-PUFA(PE)-OOH polyunsaturated fatty acid-containing-phospholipid hydroperoxides, ROS; reactive oxygen species, RSL3 (1S,3R)-RSL3, RTAs radical-trapping antioxidants, Se; Selenocysteine, SLC3A2; solute carrier family 3 member 2, SLC39A14; solute carrier family 39 member 14, SLC7A11; solute carrier family 7 member 11, STEAP3; metalloreductase. System XcT; glutamate/cystine antiporter system, TAX1BP1; Tax1 Binding Protein 1, TfR1; transferrin 1 receptor, TSKU; tsukushi, small leucine-rich proteoglycan, Ub; ubiquitin, VDAC2; voltage-dependent anion channel 2. Parts of the figure were made with the BioRender program
